NF1 (Homo sapiens): relations recorded in Comparative Toxicogenomics Database
Gene-to-gene relations here were derived automatically, often by joining two papers through a shared chemical. They need not mean that one gene acts on the other.

NF1 has its expression controlled by NOG [PMID 27188386]; PON1 [PMID 21673326].
NF1 has its state changed by AQP7 [PMID 11972053, 32406909]; AQP9 [PMID 11972053, 19341753, 32406909]; AS3MT [PMID 28537708, 32406909]; CTSL [PMID 23968587, 32406909]; GSTO1 [PMID 16930657, 32406909]; PNP [PMID 12928150, 19248796, 32406909]; SLCO1B1 [PMID 16479312, 32406909].
NF1 is affected by (-)-epigallocatechin 3-gallate [PMID 22079256]; (S)-naringenin [PMID 36235125]; 17beta-estradiol [PMID 19429434]; 2,2',4,4'-Tetrabromodiphenyl ether [PMID 31675489]; 2,4,6-tribromophenol [PMID 31675489]; 2,4-dibromophenyl 2,4,6-tribromophenyl ether [PMID 31675489]; 3,3',5,5'-tetrabromobisphenol A [PMID 31675489]; 3-Nitrobenzanthrone [PMID 34036453]; 4,4'-sulfonyldiphenol [PMID 31601247]; CGP 52608 [PMID 28238834]; Copper [PMID 30911355]; Delta(9)-tetrahydrocannabinol [PMID 29691375]; Zinc deficiency [PMID 19071009]; all-trans-retinoic acid [PMID 23724009, 33167477]; aristolochic acid A [PMID 33212167]; arsenite(3-) [PMID 32406909]; benzo[a]pyrene [PMID 20106945, 26001963, 26314263]; benzo[a]pyrene diol epoxide I [PMID 19150397]; bisphenol A [PMID 18007998, 25181051, 29097150, 30816183, 31601247, 31675489 and 3 more]; butanal [PMID 26079696]; cadmium dichloride [PMID 26472689]; caffeine [PMID 35688186]; chelator [PMID 30911355]; cobalt dichloride [PMID 26314263]; coumarin [PMID 35688186].
NF1 is affected by crocidolite asbestos [PMID 17331233]; cyclosporin A [PMID 22147139, 27989131]; decabromodiphenyl ether [PMID 31675489]; disodium selenite [PMID 18175754]; dorsomorphin [PMID 27188386]; entinostat [PMID 26272509, 27188386]; fulvestrant [PMID 31601247]; gallic acid [PMID 34408198]; geldanamycin [PMID 26705709]; hexadecanoic acid [PMID 28073184]; hydralazine [PMID 17183730]; ivermectin [PMID 32959892]; mercury dibromide [PMID 26272509, 27188386]; methylmercury chloride [PMID 26272509, 27188386, 28001369]; methylmercury(1+) [PMID 26314263]; motexafin gadolinium [PMID 16357179]; nickel atom [PMID 25583101]; ochratoxin A [PMID 26314263]; oxybenzone [PMID 36581016]; p-chloromercuribenzoic acid [PMID 26272509, 27188386]; panobinostat [PMID 26272509, 27188386]; paracetamol [PMID 21420995, 27761495, 33387578]; phenylmercury acetate [PMID 26272509, 27188386]; potassium chromate [PMID 22079256]; quercetin [PMID 35688186].
NF1 is affected by raloxifene hydrochloride [PMID 19429434]; ribonucleotide; silicon dioxide [PMID 23806026, 25351596]; sodium arsenite [PMID 24570342]; thimerosal [PMID 27188386]; tributylstannane [PMID 26314263]; trichostatin A [PMID 24935251, 26272509, 27188386]; valproic acid [PMID 17183730, 23179753, 24383497, 26272509, 27188386, 28001369 and 1 more]; vorinostat [PMID 27188386]; zinc acetate [PMID 16357179].
NF1 is in a complex with G3BP1; RORA.